Ammonium Hydroxide
Rattus norvegicus, Comparative Toxicogenomics Database, MeSH D064753

Ammonium Hydroxide results in increased expression of protein:
- Fos (PMID 14750966)
